MNXR162901: reaction in the MetaNetX namespace

Reaction: H(+) [side 1] + ADP [side 1] + D-Tagaturonate [side 1] + phosphate [side 1] = ATP [side 1] + D-Tagaturonate [side 2] + H2O [side 1]
Mass and charge balanced. Transport between compartments.

The same reaction in each source database:
- BiGG TAGabc: ADP C10H12N5O10P2 [cytosol] + 2 H+ [cytosol] + Phosphate [cytosol] + D-Tagaturonate [cytosol] = ATP C10H12N5O13P3 [cytosol] + H2O H2O [cytosol] + D-Tagaturonate [extracellular]
